MNXR147644: bilirubin:oxygen oxidoreductase

Reaction: 2 (4Z,15Z)-bilirubin IXalpha + O2 = 2 biliverdin IXalpha + 2 H2O
Mass and charge balanced.
EC numbers: 1.10.3.2 (laccase); 1.3.3.5 (bilirubin oxidase)

The same reaction in each source database:
- KEGG R02394 (bilirubin:oxygen oxidoreductase): 2 Bilirubin + Oxygen <=> 2 Biliverdin + 2 H2O
- MetaCyc BILIRUBIN-OXIDASE-RXN: 2 (Z,Z)-bilirubin-IX alpha + dioxygen => 2 (Z,Z)-biliverdin-IX alpha + 2 H2O
- Rhea 20980: 2 (4Z,15Z)-bilirubin IXalpha + O2 = 2 biliverdin IXalpha + 2 H2O
- SABIO-RK 2335: O2 + 2 Bilirubin = 2 H2O + 2 Biliverdin
- ModelSEED rxn01724 (Bilirubin:oxygen oxidoreductase; R02394; bilirubin oxidase; bilirubin oxidase M-1; bilirubin:oxygen oxidoreductase): O2 + 2 Bilirubin = 2 H2O + 2 Biliverdin
